Organism: Dictyostelium discoideum
Source: Gene Ontology annotations (dictyBase)

Targets (1):
- erkB (Q54QB1), ERK subfamily protein kinase: target of MAP kinase activity, direct assay, PMID 30612939

Protein: erkA
Regulator gene: DDB_G0286353, ERK subfamily protein kinase
